2,7-dihydroxynaphthalene
Danio rerio, Comparative Toxicogenomics Database, MeSH C107946

Effects on cell and tissue processes:
- [2,7-dihydroxynaphthalene affects larval behavior] which affects chemosensory behavior (PMID 29094189)
- 2,7-dihydroxynaphthalene affects larval behavior (PMID 29094189)
- [2,7-dihydroxynaphthalene affects larval behavior] which affects optomotor response (PMID 29094189)
